Pathway figure: A simplified scheme of polyamine metabolic pathway in eukaryotic cells
Paper: Type 2 Diabetes Is Associated with a Different Pattern of Serum Polyamines: A Case–Control Study from the PREDIMED-Plus Trial. Jose C. Fernandez-Garcia, et al. J Clin Med. 2019 Jan;8(1):71. PMC6352090, Figure 1
Automatic matches of the figure's words to Homo sapiens gene names (unchecked): SAT1, SRM, SMS

Caption: A simplified scheme of polyamine metabolic pathway in eukaryotic cells. DFMO: difluoromethylornithine; ODC: ornithine decarboxylase; SMS: spermine synthase; SRM: spermidine synthase; SSAT: spermidine/spermine acetyltransferase.
